Organism: Acinetobacter baumannii (strain AB307-0294)

Sub-pathway: L-tryptophan from chorismate
Step 5 of 5: Tryptophan synthase alpha chain, gene trpA (ABBFA_000592), UniProt B7GWQ5, EC 4.2.1.20
  (1S,2R)-1-C-(indol-3-yl)glycerol 3-phosphate + L-serine = D-glyceraldehyde 3-phosphate + L-tryptophan + H2O [RHEA:10532]
  Function: The alpha subunit is responsible for the aldol cleavage of indoleglycerol phosphate to indole and glyceraldehyde 3-phosphate.
  Evidence for the pathway: by sequence model

Pathway: L-tryptophan biosynthesis (amino-acid biosynthesis) in Acinetobacter baumannii (strain AB307-0294).
